Wnt2 (MGI:MGI:98954)
Organism: Mus musculus
Type: Gene Ontology causal activity model

Annotated activities:
- Wnt2 acts causally upstream of or within lung induction [PMID 19686689]
- Wnt2 acts causally upstream of or within canonical Wnt signaling pathway (occurs in atrioventricular canal) [PMID 20159597]
- Wnt2 acts causally upstream of or within atrial cardiac muscle tissue morphogenesis [PMID 20159597]
- Wnt2 acts causally upstream of or within labyrinthine layer blood vessel development (results in development of extraembryonic component) [PMID 8951051]
- Wnt2 acts causally upstream of or within positive regulation of epithelial cell proliferation involved in lung morphogenesis [PMID 19686689]
- Wnt2 acts causally upstream of or within cardiac epithelial to mesenchymal transition (occurs in atrioventricular canal) [PMID 20159597]
- Wnt2 acts causally upstream of or within positive regulation of cardiac muscle cell proliferation [PMID 20159597]
- Wnt2 acts causally upstream of or within positive regulation of transcription by RNA polymerase II (input Gata6) [PMID 20159597]
- Wnt2 acts causally upstream of or within canonical Wnt signaling pathway [PMID 9652750]
- Wnt2 acts causally upstream of or within Wnt signaling pathway [PMID 11092808]
- Wnt2 acts causally upstream of or within canonical Wnt signaling pathway (occurs in foregut) [PMID 19686689]
- Wnt2 acts causally upstream of or within positive regulation of mesenchymal cell proliferation (occurs in lung) [PMID 19686689]
Other statements:
- Wnt2 (located in cytoplasm) [PMID 23610556]